A KEGG ortholog group

## Functional classification
KEGG Orthology (KO) > Brite Hierarchies > Protein families: metabolism > Glycosyltransferases
Glycosyltransferases > Polysaccharide > Structural polysaccharide

The ortholog described above: callose synthase
KEGG ortholog K11000
Symbol: CALS
EC: 2.4.1.-

## Genes in model organisms
Arabidopsis thaliana (thale cress): CALS1, CalS7, CALS5, GSL03, GSL8, GSL10, GSL04, GSL11, GSL05, GSL1, GSL12, GSL09
Oryza sativa japonica (Japanese rice): 4325131, 4325900, 4327807, 4328870, 4331259, 4331423, 4331485, 4339903, 4340315, 4342136, 9271759

## Cross-references
CAZy: GT48

## References
Hong Z et al. A cell plate-specific callose synthase and its interaction with phragmoplastin. Plant Cell 13:755-68 (2001) PMID:11283334
